Pathway figure: TLR4 signalling in hypertension and potential therapeutic targets
Paper: Targeting toll‐like receptor 4 signalling pathways: can therapeutics pay the toll for hypertension?. Kenia Pedrosa Nunes, et al. Br J Pharmacol. 2019 Jun;176(12):1864-1879. PMC6534778, F2
Candidate Homo sapiens genes, from OCR of the figure and alias matching: TLR4, IRAK1, IRAK4, IRAK2, MYD88, TRAF6, TAB2, TAB3, TRAF3, TBK1, IRF3, IL1B

Caption: Overview of TLR4 signalling in hypertension and potential therapeutic targets. Activation of TLR4 by hypertensive stimuli, such as DAMPs, may involve a primary interaction with MD2. Stimulated TLR4 initiates the early MyD88‐dependent phase and late TRIF‐dependent phase cascades. In the MyD88‐dependent pathway, TIRAP associates with the receptor TIR domain, facilitating MyD88 association. MyD88 then recruits and activates IRAKs, leading to sequential stimulation of TRAF6 and TAK1. The downstream MAPK and IKK pathways ultimately result in the nuclear translocation of activator protein 1 (AP‐1) and NF‐κB transcription factors and production of pro‐inflammatory mediators. In the delayed TRIF‐dependent phase, recruitment of TRAM to the TIR domain allows TRIF binding, which up‐regulates IRF3 expression through TRAF3. TRAM recruitment also leads to NF‐κB activation through RIPK1 (RIP1). Although NF‐κB expression is shown to be increased in animal models of hypertension, it has not yet been determined whether RIPK1 activation is involved in hypertension (a), nor is the exact mechanism of RIPK1‐mediated NF‐κB activation fully understood (b). TLR4 stimulation also activates NADPH oxidase, increasing ROS production and thus ROS‐induced NF‐κB translocation. As a result of these signalling pathways, TLR4 stimulation causes the up‐regulation of pro‐inflammatory mediators, such as TNFα, IL‐6 and IL‐1β. Several molecules have been developed that inhibit TLR4 signalling and may be beneficial in hypertension management. Eritoran, tested in sepsis patients, binds to the pocket of the MD2 adaptor protein (1). NI‐0101 inhibits both exogenous and endogenous bindings and is currently in a phase III clinical trial for rheumatoid arthritis (2). TAK‐242 binds to the TIR domain of TLR4 and has been tested in clinical trial for sepsis (3). ST2825 inhibits the dimerization of MyD88, thus halting the MyD88‐dependent pathway (4). Other drugs (not shown here) have been developed that inhibit TLR4 binding of AngII, while several decrease TLR4 signalling through unknown mechanisms. Suggested therapeutic targets within the TLR4 signalling cascades are highlighted above (A–D) and discussed throughout the review.
